Proposed model of PI3K signaling network in algae under N starvation based on relative gene expression in T411 and its unique physiology
The Ancient Phosphatidylinositol 3-Kinase Signaling System Is a Master Regulator of Energy and Carbon Metabolism in Algae. Rishiram Ramanan, et al. Plant Physiol. 2018 Jul;177(3):1050-1065. PMC6053016, F7

Proposed model of PI3K signaling network in algae under N starvation based on relative gene expression in T411 and its unique physiology. Changes in the relative mRNA levels of genes identified in the PI3K signaling pathway in T411 under −N conditions compared to wild-type cells grown in the same conditions. Genes and pathways denoted in blue are downregulated and those in red are upregulated in T411. In case of pathways, colors denote the response of the majority of genes. For detailed gene annotation, please refer to Supplemental Table S5.

Possible Homo sapiens genes, matched automatically to the figure's text: PIP
